# LATS1/2
Type: protein family
Organism: Homo sapiens
Identifier: SIGNOR-PF43
Members: LATS1, LATS2

Targets:
- LATS1/2 (protein family) down-regulates the activity of WWTR1 by phosphorylation at Ser89. PMID 22658639
- LATS1/2 (protein family) down-regulates the activity of YAP1 by phosphorylation at Ser127. PMID 22658639
- LATS1/2 (protein family) destabilizes YAP1 by phosphorylation at Ser397. PMID 20048001
- LATS1/2 (protein family) represses the expression of VEPH1 by transcriptional regulation (indirect). PMID 22055343